Relations of Homo sapiens ATP5F1EP2 in Comparative Toxicogenomics Database, through Pathway Commons

ATP5F1EP2 is affected by 17beta-estradiol [PMID 23019147]; Arsenic [PMID 25304211]; Lactic Acid [PMID 30851411]; all-trans-retinoic acid [PMID 33167477]; cadmium atom [PMID 35301059]; isobutanol [PMID 29432896]; ivermectin [PMID 32959892].